Glycine biosynthesis in Klebsiella variicola (strain 342) (Klebsiella pneumoniae)

Class: Amino-acid biosynthesis

Sub-pathway: glycine from L-serine
Step 1 of 1: Serine hydroxymethyltransferase, gene glyA (KPK_1246), UniProt B5XNI6, EC 2.1.2.1
  (6R)-5,10-methylene-5,6,7,8-tetrahydrofolate + glycine + H2O = (6S)-5,6,7,8-tetrahydrofolate + L-serine [RHEA:15481]
  Cofactors: pyridoxal 5'-phosphate
  Location: Cytoplasm
  Evidence for the pathway: by sequence model
